Category: GapJunction;StructuralAndAdhesion
Organism: Homo sapiens
Source: Almen2009, classes

Members (21):
GJA1, GJA10, GJA3, GJA4, GJA5, GJA8, GJA9, GJB1, GJB2, GJB3, GJB4, GJB5, GJB6, GJB7, GJC1, GJC2, GJC3, GJD2, GJD3, GJD4, GJE1